Malonyl-CoA biosynthesis in Streptococcus suis (strain BM407)

Class: Lipid metabolism

Sub-pathway: malonyl-CoA from acetyl-CoA
Step 1 of 1: Acetyl-coenzyme A carboxylase carboxyl transferase subunit beta, gene accD (SSUBM407_1671), UniProt C6GWM7, EC 2.1.3.15
  N(6)-carboxybiotinyl-L-lysyl-[protein] + acetyl-CoA = N(6)-biotinyl-L-lysyl-[protein] + malonyl-CoA [RHEA:54728]
  Cofactors: Zn(2+)
  Location: Cytoplasm
  Function: Component of the acetyl coenzyme A carboxylase (ACC) complex. Biotin carboxylase (BC) catalyzes the carboxylation of biotin on its carrier protein (BCCP) and then the CO(2) group is transferred by the transcarboxylase to acetyl-CoA to form malonyl-CoA.
  Evidence for the pathway: by sequence model
